2',5'-oligoadenylate
organism not stated, Comparative Toxicogenomics Database, MeSH C023505

Interactions in context:
- 2',5'-oligoadenylate binds to and results in increased activity of RNASEL protein (PMID 24651439)
